Organism: Shewanella sp. (strain MR-7)

Sub-pathway: protein N(6)-(lipoyl)lysine from octanoyl-[acyl-carrier-protein]
Step 1 of 2: Octanoyltransferase, gene lipB (Shewmr7_1050), UniProt Q0HXV6, EC 2.3.1.181
  octanoyl-[ACP] + L-lysyl-[protein] = N(6)-octanoyl-L-lysyl-[protein] + holo-[ACP] + H(+) [RHEA:17665]
  Location: Cytoplasm
  Evidence for the pathway: by sequence model
Step 2 of 2: Lipoyl synthase, gene lipA (Shewmr7_1049), UniProt Q0HXV7, EC 2.8.1.8
  [[Fe-S] cluster scaffold protein carrying a second [4Fe-4S](2+) cluster] + N(6)-octanoyl-L-lysyl-[protein] + 2 oxidized [2Fe-2S]-[ferredoxin] + 2 S-adenosyl-L-methionine + 4 H(+) = [[Fe-S] cluster scaffold protein] + N(6)-[(R)-dihydrolipoyl]-L-lysyl-[protein] + 4 Fe(3+) + 2 hydrogen sulfide + 2 5'-deoxyadenosine + 2 L-methionine + 2 reduced [2Fe-2S]-[ferredoxin] [RHEA:16585]
  Cofactors: [4Fe-4S] cluster
  Location: Cytoplasm
  Function: Catalyzes the radical-mediated insertion of two sulfur atoms into the C-6 and C-8 positions of the octanoyl moiety bound to the lipoyl domains of lipoate-dependent enzymes, thereby converting the octanoylated domains into lipoylated derivatives.
  Evidence for the pathway: by sequence model

Pathway: protein lipoylation via endogenous pathway (protein modification) in Shewanella sp. (strain MR-7).
